One subsystem of OptFlux repository model iVW583, a genome-scale metabolic model of an organism that the file does not name: 14 reactions and 8 genes.

- IPP + NADP => HMB4PP + NADPH in the cytoplasm. 4-hydroxy-3-methylbut-2-enyl diphosphate reductase (EC 1.17.1.2), encoded by Contig714.orf1.
- IPP + NAD => HMB4PP + NADH in the cytoplasm. 4-hydroxy-3-methylbut-2-enyl diphosphate reductase (EC 1.17.1.2), encoded by Contig714.orf1.
- PYR + T3P1 => CO2 + DX5P in the cytoplasm. 1-deoxy-D-xylulose-5-phosphate synthase (EC 2.2.1.7), encoded by Contig1938.orf5.
- DX5P + NADPH => MDE4P + NADP in the cytoplasm. 1-deoxy-D-xylulose-5-phosphate reductoisomerase (EC 1.1.1.267), encoded by Contig1963.orf7.
- CTP + MDE4P => CDPMDE + PPI in the cytoplasm. 2-C-methyl-D-erythritol 4-phosphate cytidylyltransferase (EC 2.7.7.60), encoded by G_0003.
- ATP + CDPMDE => 2PCDPMDE + ADP in the cytoplasm. 4-(cytidine 5'-diphospho)-2-C-methyl-D-erythritol kinase (EC 2.7.1.148), encoded by Contig2119.orf15.
- 2PCDPMDE => CMP + MDECPP in the cytoplasm. 2-C-methyl-D-erythritol 2,4-cyclodiphosphate synthase (EC 4.6.1.12), encoded by Contig2092.orf4.
- MDECPP + NADH => HMB4PP + NAD in the cytoplasm. 4-hydroxy-3-methylbut-2-en-1-yl diphosphate synthase (EC 1.17.4.3), encoded by Contig1963.orf9.
- DMPP + IPP => GPP + PPI in the cytoplasm. farnesyltranstransferase (EC 2.5.1.29), encoded by Contig2040.orf2.
- GPP + IPP => FPP + PPI in the cytoplasm. farnesyltranstransferase (EC 2.5.1.29), encoded by Contig2040.orf2.
- FPP + IPP => GGPP + PPI in the cytoplasm. farnesyltranstransferase (EC 2.5.1.29), encoded by Contig2040.orf2.
- GGPP + IPP => PPI + PPPP in the cytoplasm. farnesyltranstransferase (EC 2.5.1.29), encoded by Contig2040.orf2.
- HPPP + IPP => HEPPP + PPI in the cytoplasm. trans-hexaprenyltranstransferase (EC 2.5.1.30), encoded by Contig2040.orf2.
- HEPPP + IPP => OPP + PPI in the cytoplasm. trans-hexaprenyltranstransferase (EC 2.5.1.30), encoded by Contig2040.orf2.

Subsystem: Biosynthesis of steroids